Pathway: 3-deoxy-D-manno-octulosonate biosynthesis
Organism: Yersinia pestis

Class: Carbohydrate biosynthesis

Sub-pathway: 3-deoxy-D-manno-octulosonate from D-ribulose 5-phosphate
Step 1 of 3: Arabinose 5-phosphate isomerase KdsD, gene kdsD (YPO3577), UniProt Q8D1Q8, EC 5.3.1.13
  D-arabinose 5-phosphate = D-ribulose 5-phosphate [RHEA:23104]
  Function: Involved in the biosynthesis of 3-deoxy-D-manno-octulosonate (KDO), a unique 8-carbon sugar component of lipopolysaccharides (LPSs). Catalyzes the reversible aldol-ketol isomerization between D-ribulose 5-phosphate (Ru5P) and D-arabinose 5-phosphate (A5P) (By similarity).
Step 2 of 3: 2-dehydro-3-deoxyphosphooctonate aldolase, gene kdsA (YPO2021), UniProt Q8ZEX4, EC 2.5.1.55
  D-arabinose 5-phosphate + phosphoenolpyruvate + H2O = 3-deoxy-alpha-D-manno-2-octulosonate-8-phosphate + phosphate [RHEA:14053]
  Location: Cytoplasm
  Evidence for the pathway: by sequence model
Step 3 of 3: 3-deoxy-D-manno-octulosonate 8-phosphate phosphatase KdsC, gene kdsC (YPO3578), UniProt Q8ZB47, EC 3.1.3.45
  3-deoxy-alpha-D-manno-2-octulosonate-8-phosphate + H2O = 3-deoxy-alpha-D-manno-oct-2-ulosonate + phosphate [RHEA:11500]
  Cofactors: Mg(2+)
  Evidence for the pathway: by similarity
